Familial dementia
KEGG disease H01184
Category: Neurodegenerative disease

Familial British dementia (FBD) and familial Danish dementia (FDD) are two autosomal dominant neurodegenerative diseases caused by mutations in the BRI/ ITM2B gene. Familial dementia is characterized by widespread cerebral amyloid angiopathy, parenchymal amyloid deposition, and neurofibrillary tangles.

## Genes
ITM2B (integral membrane protein 2B)

## Classification
Human diseases in ICD-11 classification > 08 Diseases of the nervous system > Cerebrovascular diseases > 8B22  Certain specified cerebrovascular diseases

## Cross-references
ICD-11: 8B22.3
MeSH: D003704
OMIM: 176500 117300

## References
Garringer HJ et al. Modeling familial British and Danish dementia. Brain Struct Funct 214:235-44 (2010) doi:10.1007/s00429-009-0221-9
